PDE8B (Homo sapiens): relations recorded in KEGG
The pairs below are inferred automatically from reactions and complexes. Any citations are for those, not for the pair itself.

PDE8B catalyses a step that precedes the step catalysed by ACSL4 [PMID 8884271, 9210593, 9419816, 10725373, 10872825, 10906126 and 14 more]; ACSM5; ACSS2; ADPGK; ASNS; ASS1; CARNS1; FBP1; HLCS; LIPT1; NADSYN1; PPCS; SEPHS1; SLC27A5.